Altered expression of cell cycle genes leads to Decreased proliferation of cortical neural progenitor cells
Key event relationship 3110, AOP-Wiki
Upstream event: Altered expression of cell cycle genes
Downstream event: Decreased proliferation of cortical neural progenitor cells

Part of:
- Retinoic acid receptor agonism during neurodevelopment leading to impaired learning and memory (AOP 520)
- Retinoic acid receptor agonism during neurodevelopment leading to microcephaly (AOP 523)